SynGO synapse annotation of Hnrnpm
Organism: Rattus norvegicus
Type: Gene Ontology causal activity model
Rationale: Results: -Literal: We found that loss of hnRNPG and hnRNPM using two different shRNAs for each, results in differential changes in dendritic spine numbers.". Experimental description: Methods section: Cell cultures, neuronal stimulation. -Literal: "rats were euthanised using CO2 in compliance with..."
Gene products: Hnrnpm

Annotated activities:
1. activity of Hnrnpm [RNAi, cell-based assay, wide-field fluorescence microscopy: PMID 22238095]
   part of: regulation of postsynapse organization (occurs in glutamatergic synapse (part of hippocampal formation)) [PMID 22238095]